Regulated entity: GBF1
Type: protein
Organism: Homo sapiens
Identifier: Q92538
Protein name: Golgi-specific brefeldin A-resistance guanine nucleotide exchange factor 1

Curated causal relations that act on it:
AMPK (complex: PRKAB2, PRKAG1, PRKAA2, PRKAA1, PRKAG3, PRKAG2, PRKAB1) down-regulates GBF1 by phosphorylation at Thr1337 (GKIHRSAtDADVVNS).
  Evidence (PMID 18063581; Homo sapiens): These results indicate that gbf1 is a novel ampk substrate and that the ampk-mediated phosphorylation of gbf1 at thr(1337) has a critical role, presumably by attenuating the function of gbf1, in the disassembly of the golgi apparatus induced under stress conditions that lower the intracellular atp concentration.

CSNK2A1 (Casein kinase II subunit alpha) destabilizes GBF1 by phosphorylation at Ser297 (TDSGLEFsSQTTSKE), Ser292 (VVSPSTDsGLEFSSQ).
  Evidence (PMID 29898406; Homo sapiens, HEK-293T cell): We show that, in mitosis, GBF1 is phosphorylated on Ser292 and Ser297 by casein kinase-2 allowing recognition by the F-box protein βTrCP. GBF1 interaction with βTrCP recruits GBF1 to the SCFβTrCP ubiquitin ligase complex, triggering its degradation.

PRKAA1 (5'-AMP-activated protein kinase catalytic subunit alpha-1) down-regulates GBF1 by phosphorylation at Thr1337 (GKIHRSAtDADVVNS); acting in AMPK.
  Evidence (PMID 18063581; Homo sapiens): These results indicate that gbf1 is a novel ampk substrate and that the ampk-mediated phosphorylation of gbf1 at thr(1337) has a critical role, presumably by attenuating the function of gbf1, in the disassembly of the golgi apparatus induced under stress conditions that lower the intracellular atp concentration.

SCF-betaTRCP (complex: SKP1, CUL1, BTRC) destabilizes GBF1 by ubiquitination.
  Evidence (PMID 29898406; Homo sapiens, HEK-293T cell): We show that, in mitosis, GBF1 is phosphorylated on Ser292 and Ser297 by casein kinase-2 allowing recognition by the F-box protein βTrCP. GBF1 interaction with βTrCP recruits GBF1 to the SCFβTrCP ubiquitin ligase complex, triggering its degradation.